Curated chemical-gene interactions, Comparative Toxicogenomics Database
Organism: Homo sapiens

Interactions in context:
- TNF gene SNP affects the susceptibility to [[Air Pollutants results in increased abundance of the compound] which results in increased abundance of Sulfur Dioxide] (PMID 24056475)

Effects on cell and tissue processes:
- the compound results in increased DNA modification, in A549 Cells (PMID 28457874)
- [the compound results in increased DNA modification] which results in increased abundance of 8-Hydroxy-2'-Deoxyguanosine, in A549 Cells (PMID 28457874)
- the compound results in increased positive regulation of response to DNA damage stimulus, in A549 Cells (PMID 28457874)
- [the compound results in increased positive regulation of response to DNA damage stimulus] which results in increased expression of H2AX protein modified form, in A549 Cells (PMID 28457874)
- [[TNF gene SNP affects the susceptibility to [[Air Pollutants results in increased abundance of the compound] which results in increased abundance of Sulfur Dioxide]] which results in increased tumor necrosis factor production] which results in increased secretion of TNF protein, in Blood (PMID 24056475)

Compound: Fuel Oils (MeSH D005648)
